Organism: Buchnera aphidicola subsp. Uroleucon rurale

Sub-pathway: L-leucine from 3-methyl-2-oxobutanoate
Step 1 of 4: 2-isopropylmalate synthase, gene leuA, UniProt Q9EVE3, EC 2.3.3.13
  3-methyl-2-oxobutanoate + acetyl-CoA + H2O = (2S)-2-isopropylmalate + CoA + H(+) [RHEA:21524]
  Location: Cytoplasm
  Function: Catalyzes the condensation of the acetyl group of acetyl-CoA with 3-methyl-2-oxobutanoate (2-ketoisovalerate) to form 3-carboxy-3-hydroxy-4-methylpentanoate (2-isopropylmalate).
  Evidence for the pathway: by similarity
Step 2 of 4: 3-isopropylmalate dehydratase large subunit, gene leuC, UniProt Q9AQC6, EC 4.2.1.33
  (2R,3S)-3-isopropylmalate = (2S)-2-isopropylmalate [RHEA:32287]
  Cofactors: [4Fe-4S] cluster
Step 3 of 4: 3-isopropylmalate dehydrogenase, gene leuB, UniProt Q9AQC8, EC 1.1.1.85
  (2R,3S)-3-isopropylmalate + NAD(+) = 4-methyl-2-oxopentanoate + CO2 + NADH [RHEA:32271]
  Cofactors: Mg(2+), Mn(2+)
  Location: Cytoplasm

Pathway: L-leucine biosynthesis (amino-acid biosynthesis) in Buchnera aphidicola subsp. Uroleucon rurale.
